liver development enabled by rbm15 Drer
GO-CAM causal activity model. Organism: Danio rerio.

Activities:
1. activity of rbm15 [PMID 32518161]
   is causally upstream of or within liver development [PMID 32518161]

Gene products: rbm15